Type: protein
Organism: Homo sapiens

Curated causal relations that act on it:
RAPH1 (Ras-associated and pleckstrin homology domains-containing protein 1) up-regulates the activity of [this protein] by binding.
  Evidence (PMID 20417104; Homo sapiens): Here we show that Lpd is a substrate of Abl kinases and binds to the Abl SH2 domain. Phosphorylation of Lpd positively regulates the interaction between Lpd and Ena/VASP proteins.

PKA (protein family: PRKACA, PRKACG, PRKACB) up-regulates the activity of [this protein] by phosphorylation.
  Evidence (PMID 15066263; Homo sapiens): Vertebrate Ena/VASP proteins are phosphorylated by PKA, as well as PKG, and the phosphorylation is required for full function in a number of cellular contexts

PRKG1 (cGMP-dependent protein kinase 1) down-regulates the activity of [this protein] by phosphorylation.
  Evidence (PMID 15066263; Homo sapiens): Vertebrate Ena/VASP proteins are phosphorylated by PKA, as well as PKG, and the phosphorylation is required for full function in a number of cellular contexts

Regulated entity: EVL
Identifier: Q9UI08
Protein name: Ena/VASP-like protein